# HutC regulon

Organism: Shewanella loihica PV-4
Source: RegPrecise 3
Regulator type: Transcription factor
Regulation mode: repressor
Size: 4 genes in 2 operons
Method: comparative genomics reconstruction; positions are relative to the first gene's start codon

Regulated operons:
- hutI. Sites: TAGCTTGTATATACAAGTAA at -85 (score 6.5); ATACAAGTAAATACAAGCTA at -75 (score 4.5). Genes: hutI (Shew_3759): Imidazolonepropionase (EC 3.5.2.7).
- hutC-hutU-hutH. Sites: TAGCTTGTATTTACTTGTAT at -128 (score 5.6); TTACTTGTATATACAAGCTA at -118 (score 6.1). Genes: hutC (Shew_3758): Histidine utilization repressor, GntR family; hutU (Shew_3757): Urocanate hydratase (EC 4.2.1.49); hutH (Shew_3756): Histidine ammonia-lyase (EC 4.3.1.3).

Biological process: Histidine utilization
Effector: cis-Urocanic acid
Regulator family: GntR/Others
Regulator locus tag: Shew_3758
Regulog: HutC - Shewanellaceae
